Feist2007_EcMetabol_flux1 (BioModels MODEL3023609334): Alternate Carbon Metabolism
Organism: Escherichia coli
182 reactions and 161 genes.

reaction | equation | compartment | EC | gene rule | PMID
2DGLCNRx: 2 dehydro D gluconate reductase NADH | 2 Dehydro D gluconate + H + Nicotinamide adenine dinucleotide reduced => D Gluconate + NAD+ | cytosol | - | ghrB | -
5DGLCNR: 5 dehydro D gluconate reductase | 5 Dehydro D gluconate + H + Nicotinamide adenine dinucleotide phosphate reduced <=> D Gluconate + NADP+ | cytosol | 1.1.1.69 | idnO | -
GNK: gluconokinase | ATP + D Gluconate => 6 Phospho D gluconate + ADP + H | cytosol | 2.7.1.12 | idnK or gntK | -
2DGLCNRy: 2 dehydro D gluconate reductase NADPH | 2 Dehydro D gluconate + H + Nicotinamide adenine dinucleotide phosphate reduced => D Gluconate + NADP+ | cytosol | 1.1.1.215 | ghrB | -
3HCINNMH: 3 hydroxycinnamate hydroxylase | 3 hydroxycinnamic acid + H + Nicotinamide adenine dinucleotide reduced + O2 => 2 3 dihydroxicinnamic acid + H2O + NAD+ | cytosol | 1.14.13.127 | mhpA | -
DHCINDO: 2 3 dihydroxycinnamate 1 2 dioxygenase | 2 3 dihydroxicinnamic acid + O2 => H + 2 hydroxy 6 ketononatrienedioate | cytosol | 1.13.11.16 | mhpB | -
HKNTDH: 2 hydroxy 6 ketononotrienedioate hydrolase | H2O + 2 hydroxy 6 ketononatrienedioate => Fumarate + H + 2 Oxopent 4 enoate | cytosol | 3.7.1.14 | mhpC | -
OP4ENH: 2 oxopent 4 enoate hydratase | H2O + 2 Oxopent 4 enoate => 4 Hydroxy 2 oxopentanoate | cytosol | 4.2.1.80 | mhpD | -
HOPNTAL: 4 hydroxy 2 oxopentanoate aldolase | 4 Hydroxy 2 oxopentanoate => Acetaldehyde + Pyruvate | cytosol | 4.1.2, 4.1.2.n4, 4.1.3.39 | mhpE | -
ALDD2x: aldehyde dehydrogenase acetaldehyde NAD | Acetaldehyde + H2O + NAD+ => Acetate + 2 H + Nicotinamide adenine dinucleotide reduced | cytosol | 1.2.1.3 | puuC | -
ALDD2y: aldehyde dehydrogenase acetaldehyde NADP | Acetaldehyde + H2O + NADP+ => Acetate + 2 H + Nicotinamide adenine dinucleotide phosphate reduced | cytosol | 1.2.1.4 | aldB | -
DDPGALA: 2 dehydro 3 deoxy 6 phosphogalactonate aldolase | 2 Dehydro 3 deoxy D galactonate 6 phosphate <=> Glyceraldehyde 3 phosphate + Pyruvate | cytosol | 4.1.2.21 | dgoA | -
TGBPA: Tagatose bisphosphate aldolase | D Tagatose 1 6 biphosphate <=> Dihydroxyacetone phosphate + Glyceraldehyde 3 phosphate | cytosol | 4.1.2.40 | (kbaZ and kbaY) or (gatZ and gatY) | -
FCLPA: L fuculose 1 phosphate aldolase | L Fuculose 1 phosphate <=> Dihydroxyacetone phosphate + L Lactaldehyde | cytosol | 4.1.2.17 | fucA or ygbL | -
G3PD2: glycerol 3 phosphate dehydrogenase NADP | Glycerol 3 phosphate + NADP+ <=> Dihydroxyacetone phosphate + H + Nicotinamide adenine dinucleotide phosphate reduced | cytosol | 1.1.1.94 | gpsA | -
RMPA: Rhamnulose 1 phosphate aldolase | L Rhamnulose 1 phosphate <=> Dihydroxyacetone phosphate + L Lactaldehyde | cytosol | 4.1.2.19 | rhaD | -
LCADi: lactaldehyde dehydrogenase | H2O + L Lactaldehyde + NAD+ => 2 H + L Lactate + Nicotinamide adenine dinucleotide reduced | cytosol | 1.2.1.21 | aldA | -
LCARS: lacaldehyde reductase S propane 1 2 diol forming | H + L Lactaldehyde + Nicotinamide adenine dinucleotide reduced <=> S Propane 1 2 diol + NAD+ | cytosol | 1.1.1.77 | fucO | -
MCITL2: methylisocitrate lyase | methylisocitrate <=> Pyruvate + Succinate | cytosol | 4.1.3.30 | prpB | -
PPCSCT: Propanoyl CoA succinate CoA transferase | Propanoyl CoA + Succinate => Propionate n C30 + Succinyl CoA | cytosol | 2.8.3.1 | scpC | -
ACCOAL: acetate CoA ligase ADP forming | ATP + CoA + Propionate n C30 => ADP + Phosphate + Propanoyl CoA | cytosol | 6.2.1.13 | prpE | -
MCITS: 2 methylcitrate synthase | H2O + Oxaloacetate + Propanoyl CoA => 2 Methylcitrate + CoA + H | cytosol | 4.1.3.31 | prpC | -
MCITD: 2 methylcitrate dehydratase | 2 Methylcitrate => cis 2 Methylaconitate + H2O | cytosol | 4.2.1.79 | prpD | -
MICITD: 2 methylisocitrate dehydratase | cis 2 Methylaconitate + H2O => methylisocitrate | cytosol | 4.2.1.99 | acnB | -
PTA2: Phosphate acetyltransferase | Phosphate + Propanoyl CoA => CoA + Propanoyl phosphate | cytosol | 2.3.1.222, 2.3.1.8 | pta | -
PPAKr: Propionate kinase | ADP + Propanoyl phosphate <=> ATP + Propionate n C30 | cytosol | 2.7.2.1 | tdcD | -
MMM2: Methylmalonyl CoA mutase | Succinyl CoA => R Methylmalonyl CoA | cytosol | 5.4.99.2 | scpA | -
MME: methylmalonyl CoA epimerase | R Methylmalonyl CoA <=> S Methylmalonyl CoA | cytosol | 5.1.99.1 | - | -
MMCD: Methylmalonyl CoA decarboxylase | H + S Methylmalonyl CoA => CO2 + Propanoyl CoA | cytosol | 4.1.1.41 | scpB | -
3HPPPNH: 3 3 hydroxy phenyl propionate hydroxylase | 3 3 hydroxy phenyl propionate + H + Nicotinamide adenine dinucleotide reduced + O2 => 3 2 3 Dihydroxyphenyl propanoate + H2O + NAD+ | cytosol | 1.14.13.127 | mhpA | -
HPPPNDO: 2 3 dihydroxypheylpropionate 1 2 dioxygenase | 3 2 3 Dihydroxyphenyl propanoate + O2 => H + 2 Hydroxy 6 oxonona 2 4 diene 1 9 dioate | cytosol | 1.13.11.16 | mhpB | -
HKNDDH: 2 hydroxy 6 ketonona 2 4 dienedioic acid hydrolase | H2O + 2 Hydroxy 6 oxonona 2 4 diene 1 9 dioate => H + 2 Oxopent 4 enoate + Succinate | cytosol | 3.7.1.14 | mhpC | -
A5PISO: arabinose 5 phosphate isomerase | D Ribulose 5 phosphate <=> D Arabinose 5 phosphate | cytosol | 5.3.1.13 | gutQ or kdsD | -
AAMYL: alpha amylase | 1 4 alpha D glucan => Maltohexaose | cytosol | - | amyA | -
AMALT4: Amylomaltase maltohexaose | Maltose + Maltohexaose => D Glucose + Maltoheptaose | cytosol | 2.4.1.25 | malQ | -
GLCATr: D glucose O acetyltransferase | Acetyl CoA + D Glucose <=> 6 Acetyl D glucose + CoA | cytosol | 2.3.1.79 | maa | -
XYLI2: xylose isomerase | D Glucose <=> D Fructose | cytosol | 5.3.1.5 | xylA | -
HEX7: hexokinase D fructoseATP | ATP + D Fructose => ADP + D Fructose 6 phosphate + H | cytosol | 2.7.1.1 | mak | -
ALLULPE: Allulose 6 phosphate epimerase | Allulose 6 phosphate <=> D Fructose 6 phosphate | cytosol | 5.1.3, 5.1.3.- | alsE | -
F6PP: D fructose 6 phosphate phosphatase | D Fructose 6 phosphate + H2O => D Fructose + Phosphate | cytosol | - | ybiV | -
M1PD: mannitol 1 phosphate 5 dehydrogenase | D Mannitol 1 phosphate + NAD+ <=> D Fructose 6 phosphate + H + Nicotinamide adenine dinucleotide reduced | cytosol | 1.1.1.17 | mtlD | -
MAN6PI: mannose 6 phosphate isomerase | D Mannose 6 phosphate <=> D Fructose 6 phosphate | cytosol | 5.3.1.8 | manA | -
SBTPD: sorbitol 6 phosphate dehydrogenase | NAD+ + D Sorbitol 6 phosphate <=> D Fructose 6 phosphate + H + Nicotinamide adenine dinucleotide reduced | cytosol | 1.1.1.140 | srlD | -
MLTG5: Maltodextrin glucosidase maltoheptaose | H2O + Maltoheptaose => D Glucose + Maltohexaose | cytosol | 3.2.1.20 | malZ | -
MLTG4: Maltodextrin glucosidase maltohexaose | H2O + Maltohexaose => D Glucose + Maltopentaose | cytosol | 3.2.1.20 | malZ | -
AMALT3: Amylomaltase maltopentaose | Maltose + Maltopentaose => D Glucose + Maltohexaose | cytosol | 2.4.1.25 | malQ | -
MLTP2: Maltodextrin phosphorylase maltohexaose | Maltohexaose + Phosphate <=> D Glucose 1 phosphate + Maltopentaose | cytosol | 2.4.1.1 | malP | -
MLTP1: Maltodextrin phosphorylase maltopentaose | Maltopentaose + Phosphate <=> D Glucose 1 phosphate + Maltotetraose | cytosol | 2.4.1.1 | malP | -
MLTP3: Maltodextrin phosphorylase maltoheptaose | Maltoheptaose + Phosphate <=> D Glucose 1 phosphate + Maltohexaose | cytosol | 2.4.1.1 | malP | -
PGMT: phosphoglucomutase | D Glucose 1 phosphate <=> D Glucose 6 phosphate | cytosol | 5.4.2.2 | pgm or yqaB | -
FRULYSDG: Fructoselysine phosphate deglycase | fructoselysine Phosphate + H2O <=> D Glucose 6 phosphate + L Lysine | cytosol | - | frlB | -
TRE6PS: alpha alpha trehalose phosphate synthase UDP forming | D Glucose 6 phosphate + UDPglucose => H + alpha alpha Trehalose 6 phosphate + UDP | cytosol | 2.4.1.15 | otsA | -
TRE6PH: trehalose 6 phosphate hydrolase | H2O + alpha alpha Trehalose 6 phosphate => D Glucose 6 phosphate + D Glucose | cytosol | 3.2.1.93 | treC | -
TRE6PP: trehalose phosphatase | H2O + alpha alpha Trehalose 6 phosphate => Phosphate + Trehalose | cytosol | 3.1.3.12 | otsB | -
TREH: alpha alpha trehalase | H2O + Trehalose => 2 D Glucose | cytosol | 3.2.1.28 | treF | -
UGLT: UDPglucose hexose 1 phosphate uridylyltransferase | alpha D Galactose 1 phosphate + UDPglucose <=> D Glucose 1 phosphate + UDPgalactose | cytosol | 2.7.7.12 | galT | -
UDPG4E: UDPglucose 4 epimerase | UDPglucose <=> UDPgalactose | cytosol | 5.1.3.2 | galE | -
AMALT2: Amylomaltase maltotetraose | Maltose + Maltotetraose => D Glucose + Maltopentaose | cytosol | 2.4.1.25 | malQ | -
MLTG3: Maltodextrin glucosidase maltopentaose | H2O + Maltopentaose => D Glucose + Maltotetraose | cytosol | 3.2.1.20, 3.2.1.74 | malZ | -
MLTG2: Maltodextrin glucosidase maltotetraose | H2O + Maltotetraose => D Glucose + Maltotriose | cytosol | - | malZ | -
AMALT1: Amylomaltase maltotriose | Maltose + Maltotriose => D Glucose + Maltotetraose | cytosol | 2.4.1.25 | malQ | -
MLTG1: Maltodextrin glucosidase maltotriose | H2O + Maltotriose => D Glucose + Maltose | cytosol | 3.2.1.20 | malZ | -
MALTATr: maltose O acetyltransferase | Acetyl CoA + Maltose <=> Acetyl maltose + CoA | cytosol | 2.3.1.79 | maa | -
AAMYLpp: alpha amylase periplasm | 1 4 alpha D glucan => Maltohexaose | periplasm | - | malS | -
AB6PGH: Arbutin 6 phosphate glucohydrolase | Arbutin 6 phosphate + H2O => D Glucose 6 phosphate + Hydroquinone | cytosol | 3.2.1.86 | bglA | -
ACACCT: acetyl CoAacetoacetyl CoA transferase | Acetoacetate + Acetyl CoA => Acetoacetyl CoA + Acetate | cytosol | 2.8.3.8, 2.8.3.9 | atoD and atoA | -
ACM6PH: N acetylmuramate 6 phosphate hydrolase | N acetylmuramate 6 phosphate + H2O => N Acetyl D glucosamine 6 phosphate + D Lactate | cytosol | 4.2.1.126 | - | -
AGDC: N acetylglucosamine 6 phosphate deacetylase | N Acetyl D glucosamine 6 phosphate + H2O => Acetate + D Glucosamine 6 phosphate | cytosol | 3.5.1.25 | nagA | -
G6PDA: glucosamine 6 phosphate deaminase | D Glucosamine 6 phosphate + H2O => D Fructose 6 phosphate + Ammonium | cytosol | 3.5.99.6 | nagB | -
AMANAPEr: N acetylmannosamine 6 phosphate epimerase | N Acetyl D mannosamine 6 phosphate <=> N Acetyl D glucosamine 6 phosphate | cytosol | 5.1.3.9 | nanE | -
ACNML: N Acetylneuraminate lyase | N Acetylneuraminate => N Acetyl D mannosamine + Pyruvate | cytosol | 4.1.3.3 | nanA | -
AMANK: N acetyl D mannosamine kinase | N Acetyl D mannosamine + ATP => N Acetyl D mannosamine 6 phosphate + ADP + H | cytosol | 2.7.1.60 | nanK | -
ADNUC: adenosine hydrolase | Adenosine + H2O => Adenine + D Ribose | cytosol | 3.2.2.8 | rihC | -
RBK: ribokinase | ATP + D Ribose => ADP + H + alpha D Ribose 5 phosphate | cytosol | 2.7.1.15 | rbsK | -
PPM: phosphopentomutase | alpha D Ribose 1 phosphate <=> alpha D Ribose 5 phosphate | cytosol | 5.4.2.7 | deoB or yhfW | -
R5PP: ribose 5 phosphate phosphatase | H2O + alpha D Ribose 5 phosphate => Phosphate + D Ribose | cytosol | - | ybiV | -
ALCD19: alcohol dehydrogenase glycerol | D Glyceraldehyde + H + Nicotinamide adenine dinucleotide reduced <=> Glycerol + NAD+ | cytosol | 1.1.1.1 | frmA | -
GLYCDx: Glycerol dehydrogenase | Glycerol + NAD+ => Dihydroxyacetone + H + Nicotinamide adenine dinucleotide reduced | cytosol | 1.1.1.6 | gldA | -
DHAPT: Dihydroxyacetone phosphotransferase | Dihydroxyacetone + Phosphoenolpyruvate => Dihydroxyacetone phosphate + Pyruvate | cytosol | 2.7.1.121 | dhaK and dhaL and dhaM and ptsH and ptsI | -
GLYK: glycerol kinase | ATP + Glycerol => ADP + Glycerol 3 phosphate + H | cytosol | 2.7.1.30 | glpK | -
G3PT: glycerol 3 phosphatase | Glycerol 3 phosphate + H2O => Glycerol + Phosphate | cytosol | 3.1.3.2, 3.1.3.21 | ybiV | -
ALDD19x: aldehyde dehydrogenase phenylacetaldehyde NAD | H2O + NAD+ + Phenylacetaldehyde => 2 H + Nicotinamide adenine dinucleotide reduced + Phenylacetic acid | cytosol | 1.2.1.39 | feaB | -
PACCOAL: phenylacetate CoA ligase | ATP + CoA + Phenylacetic acid => AMP + Phenylacetyl CoA + Diphosphate | cytosol | 6.2.1.30 | paaK | -
ALDD3y: aldehyde dehydrogenase propanal NADP | H2O + NADP+ + Propanal => 2 H + Nicotinamide adenine dinucleotide phosphate reduced + Propionate n C30 | cytosol | - | aldB | -
ALDD4: aldehyde dehydrogenase butanal NAD | Butanal + H2O + NAD+ => Butyrate n C40 + 2 H + Nicotinamide adenine dinucleotide reduced | cytosol | - | - | -
BUTCT: Acetyl CoAbutyrate CoA transferase | Acetyl CoA + Butyrate n C40 => Acetate + Butanoyl CoA | cytosol | 2.8.3.8 | atoD and atoA | -
ALLK: Allose kinase | D Allose + ATP => ADP + D Allose 6 phosphate + H | cytosol | 2.7.1.55 | alsK | -
ALLPI: Allose 6 phosphate isomerase | D Allose 6 phosphate <=> Allulose 6 phosphate | cytosol | 5.3.1.6 | rpiB | -
ALLTAMH: allantoate amidohydrolase | Allantoate + 2 H + 2 H2O => CO2 + 2 Ammonium + Ureidoglycolate | cytosol | 3.5.3.9 | allC | -
URDGLYCD: ureidoglycolate dehydrogenase | NAD+ + Ureidoglycolate => H + Nicotinamide adenine dinucleotide reduced + Oxalureate | cytosol | 1.1.1.154 | allD | -
ALTRH: altronate hydrolase | D Altronate => 2 Dehydro 3 deoxy D gluconate + H2O | cytosol | 4.2.1.7 | uxaA | -
DDGLK: 2 dehydro 3 deoxygluconokinase | 2 Dehydro 3 deoxy D gluconate + ATP => 2 Dehydro 3 deoxy D gluconate 6 phosphate + ADP + H | cytosol | 2.7.1.45 | kdgK | -
ARAI: L arabinose isomerase | L Arabinose <=> L Ribulose | cytosol | 5.3.1.4 | araA | -
RBK_L1: L ribulokinase L ribulose | ATP + L Ribulose => ADP + H + L Ribulose 5 phosphate | cytosol | 2.7.1.16 | araB | -
RBP4E: L ribulose phosphate 4 epimerase | L Ribulose 5 phosphate <=> D Xylulose 5 phosphate | cytosol | 5.1.3.4 | araD or ulaF or sgbE | -
ASCBPL: L ascorbate 6 phosphate lactonase | L ascorbate 6 phosphate + H2O => 3 keto L gulonate 6 phosphate + H | cytosol | 3.1.1, 3.1.1.- | ulaG | -
KG6PDC: 3 keto L gulonate 6 phosphate decarboxylase | 3 keto L gulonate 6 phosphate + H => CO2 + L Xylulose 5 phosphate | cytosol | 4.1.1.85 | ulaD or sgbH | -
X5PL3E: L xylulose 5 phosphate 3 epimerase | L Xylulose 5 phosphate => L Ribulose 5 phosphate | cytosol | 5.-.-.-, 5.1.3.22 | ulaE | -
CINNDO: Cinnamate dioxygenase | trans Cinnamate + H + Nicotinamide adenine dinucleotide reduced + O2 => cis 3 3 carboxyethenyl 3 5 cyclohexadiene 1 2 diol + NAD+ | cytosol | 1.14.12.19 | hcaE and hcaF and hcaC and hcaD | -
DHCIND: 2 3 dihydroxycinnamate dehydrogenase | cis 3 3 carboxyethenyl 3 5 cyclohexadiene 1 2 diol + NAD+ => 2 3 dihydroxicinnamic acid + H + Nicotinamide adenine dinucleotide reduced | cytosol | 1.3.1.87 | hcaB | -
CYTDH: Cytidine hydrolase | Cytidine + H2O => Cytosine + D Ribose | cytosol | 3.2.2.8 | rihB or rihA or rihC | -
DAPAL: 2 3 diaminopropionate amonnia lyase | 2 3 diaminopropionate + H2O => 2 Ammonium + Pyruvate | cytosol | 4.3.1.15 | ygeX | -
DKGLCNR1: 2 5 diketo D gluconate reductase | 2 5 diketo D gluconate + H + Nicotinamide adenine dinucleotide phosphate reduced => 2 Dehydro L gulonate + NADP+ | cytosol | - | dkgA or dkgB | -
2DGULRx: 2 dehydro L gulonate reductase NADH | 2 Dehydro L gulonate + H + Nicotinamide adenine dinucleotide reduced => L Idonate + NAD+ | cytosol | - | ghrB | -
IDOND: L idonate 5 dehydrogenase | 5 Dehydro D gluconate + H + Nicotinamide adenine dinucleotide reduced <=> L Idonate + NAD+ | cytosol | 1.1.1.264, 1.1.1.366 | idnD | -
2DGULRy: 2 dehydro L gulonate reductase NADPH | 2 Dehydro L gulonate + H + Nicotinamide adenine dinucleotide phosphate reduced => L Idonate + NADP+ | cytosol | - | ghrB | -
DKGLCNR2x: 2 5 diketo D gluconate reductase NADH | 2 5 diketo D gluconate + H + Nicotinamide adenine dinucleotide reduced => 5 Dehydro D gluconate + NAD+ | cytosol | - | ghrB | -
IDOND2: L indonate 5 dehydrogenase NADP | 5 Dehydro D gluconate + H + Nicotinamide adenine dinucleotide phosphate reduced => L Idonate + NADP+ | cytosol | 1.1.1.264 | idnD | -
DKGLCNR2y: 2 5 diketo D gluconate reductase NADPH | 2 5 diketo D gluconate + H + Nicotinamide adenine dinucleotide phosphate reduced => 5 Dehydro D gluconate + NADP+ | cytosol | 1.1.1, 1.1.1.215 | ghrB | -
DOGULNR: 2 3 dioxo L gulonate reductase | 2 3 Dioxo L gulonate + H + Nicotinamide adenine dinucleotide reduced => 3 Dehydro L gulonate + NAD+ | cytosol | 1.1.1.130 | yiaK | -
3KGK: 3 keto L gulonate kinase | 3 Dehydro L gulonate + ATP => 3 keto L gulonate 6 phosphate + ADP + H | cytosol | 2.7.1.53 | lyxK | -
FCI: L fucose isomerase | L Fucose <=> L fuculose | cytosol | 5.3.1.25 | fucI | -
FCLK: L fuculokinase | ATP + L fuculose => ADP + L Fuculose 1 phosphate + H | cytosol | 2.7.1.51 | fucK | -
FFSD: beta fructofuranosidase | H2O + Sucrose 6 phosphate => D Fructose + D Glucose 6 phosphate | cytosol | 3.2.1.26 | - | -
FRUK: fructose 1 phosphate kinase | ATP + D Fructose 1 phosphate => ADP + D Fructose 1 6 bisphosphate + H | cytosol | 2.7.1.56 | fruK | -
FRULYSE: fructoselysine 3 epimerase | psicoselysine <=> fructoselysine | cytosol | - | frlC | -
FRULYSK: Fructoselysine Kinase | ATP + fructoselysine => ADP + fructoselysine Phosphate + H | cytosol | - | frlD | -
G2PPpp: glycerol 2 phosphate phosphatase periplasmic | Glycerol 2 phosphate + H2O => Glycerol + Phosphate | periplasm | 3.1.3.19 | aphA | -
GALCTD: galactarate dehydratase | D Galactarate => 5 Dehydro 4 deoxy D glucarate + H2O | cytosol | 4.2.1.42 | garD | -
GLCRAL: 5 dehydro 4 deoxyglucarate aldolase | 5 Dehydro 4 deoxy D glucarate => 2 Hydroxy 3 oxopropanoate + Pyruvate | cytosol | 4.1.2.20 | garL | -
HPYRI: hydroxypyruvate isomerase | Hydroxypyruvate <=> 2 Hydroxy 3 oxopropanoate | cytosol | 5.3.1.22 | hyi | -
TRSARr: tartronate semialdehyde reductase | 2 Hydroxy 3 oxopropanoate + H + Nicotinamide adenine dinucleotide reduced <=> R Glycerate + NAD+ | cytosol | 1.1.1.60 | glxR or garR | -
GALCTLO: L galactonate oxidoreductase | L Galactonate + NAD+ => H + Nicotinamide adenine dinucleotide reduced + D Tagaturonate | cytosol | 1.1.1. | lgoD | -
GUI2: glucuronate isomerase D galacturonate | D Galacturonate <=> D Tagaturonate | cytosol | 5.3.1.12 | uxaC | -
TAGURr: tagaturonate reductase | D Altronate + NAD+ <=> H + Nicotinamide adenine dinucleotide reduced + D Tagaturonate | cytosol | 1.1.1.58 | uxaB | -
GALCTND: galactonate dehydratase | D Galactonate => 2 Dehydro 3 deoxy D galactonate + H2O | cytosol | 4.2.1.6 | dgoD | -
DDGALK: 2 dehydro 3 deoxygalactonokinase | 2 Dehydro 3 deoxy D galactonate + ATP => 2 Dehydro 3 deoxy D galactonate 6 phosphate + ADP + H | cytosol | 2.7.1.58 | dgoK | -
GALM2pp: aldose 1 epimerase | beta D Galactose => D Galactose | periplasm | 5.1.3.3 | galM | -
GALS3: a galactosidase melibiose | H2O + Melibiose => D Galactose + D Glucose | cytosol | 3.2.1.22 | melA | -
GALKr: galactokinase | ATP + D Galactose <=> ADP + alpha D Galactose 1 phosphate + H | cytosol | 2.7.1.6 | galK or wcaK | -
GLCRD: glucarate dehydratase | D Glucarate => 5 Dehydro 4 deoxy D glucarate + H2O | cytosol | 4.2.1.40 | gudD or gudX | -
GLTPD: Galactitol 1 phosphate dehydrogenase | Galactitol 1 phosphate + NAD+ <=> H + Nicotinamide adenine dinucleotide reduced + D Tagatose 6 phosphate | cytosol | 1.1.1.251, 1.1.1. | gatD | -
PFK_2: Phosphofructokinase | ATP + D Tagatose 6 phosphate => ADP + H + D Tagatose 1 6 biphosphate | cytosol | 2.7.1.11 | pfkA | -
GUI1: glucuronate isomerase D glucuronate | D Glucuronate <=> D Fructuronate | cytosol | 5.3.1.12 | uxaC | -
MANAO: Mannonate oxidoreductase | D Mannonate + NAD+ <=> D Fructuronate + H + Nicotinamide adenine dinucleotide reduced | cytosol | 1.1.1.57 | uxuB | -
HPYRRx: Hydroxypyruvate reductase NADH | H + Hydroxypyruvate + Nicotinamide adenine dinucleotide reduced => R Glycerate + NAD+ | cytosol | 1.1.1.26, 1.1.1.29, 1.1.1.81 | ghrA or ghrB | -
HPYRRy: Hydroxypyruvate reductase NADPH | H + Hydroxypyruvate + Nicotinamide adenine dinucleotide phosphate reduced => R Glycerate + NADP+ | cytosol | 1.1.1, 1.1.1.79, 1.1.1.81 | ghrB or ghrA | -
HXCT: Acetyl CoAhexanoate CoA transferase | Acetyl CoA + Hexanoate n C60 => Acetate + Hexanoyl CoA n C60CoA | cytosol | 2.8.3.8 | atoD and atoA | -
LACZ: b galactosidase | H2O + Lactose => D Galactose + D Glucose | cytosol | 3.2.1.23 | lacZ | -
LACZpp: b galactosidase | H2O + Lactose => D Galactose + D Glucose | periplasm | 3.2.1.108 | bglX | -
LYXI: Lyxose isomerase | L Lyxose => L Xylulose | cytosol | 5.3.1.- | rhaA | -
XYLK2: L xylulokinase | ATP + L Xylulose => ADP + H + L Xylulose 5 phosphate | cytosol | 2.7.1.53 | araB or lyxK | -
MALDDH: malate decarboxylating oxidoreductase decarboxylating | D Malate + NAD+ => CO2 + Nicotinamide adenine dinucleotide reduced + Pyruvate | cytosol | 1.1.1.83 | dmlA | -
MANPGH: 2 O alpha mannosyl 6 phosphate D glycerate hydrolase | H2O + 2 alpha D Mannosyl 6 phosphate D glycerate => R Glycerate + D Mannose 6 phosphate | cytosol | 3.2.1.170 | mngB | -
MN6PP: mannose 6 phosphate phosphatase | H2O + D Mannose 6 phosphate => D Mannose + Phosphate | cytosol | - | ybiV | -
HEX4: hexokinase D mannoseATP | ATP + D Mannose => ADP + H + D Mannose 6 phosphate | cytosol | 2.7.1.7 | - | -
PMANM: phosphomannomutase | D Mannose 1 phosphate <=> D Mannose 6 phosphate | cytosol | 5.4.2.8 | cpsG | -
MNNH: D mannonate hydrolyase | D Mannonate => 2 Dehydro 3 deoxy D gluconate + H2O | cytosol | 4.2.1.8 | uxuA | -
OBTFL: 2 Oxobutanoate formate lyase | 2 Oxobutanoate + CoA => Formate + Propanoyl CoA | cytosol | 2.3.1, 2.3.1.54 | ((pflA and pflB) and grcA) or (pflA and pflB) or (pflA and tdcE) | -
PGLYCP: Phosphoglycolate phosphatase | 2 Phosphoglycolate + H2O => Glycolate + Phosphate | cytosol | 3.1.3.18 | gph | -
GLYCTO2: Glycolate oxidase | Glycolate + Ubiquinone 8 => Glyoxylate + Ubiquinol 8 | cytosol | - | glcD and glcF and glcE | -
GLYCTO3: Glycolate oxidase | Glycolate + Menaquinone 8 => Glyoxylate + Menaquinol 8 | cytosol | - | glcD and glcF and glcE | -
GLYCTO4: Glycolate oxidase | 2 Demethylmenaquinone 8 + Glycolate => 2 Demethylmenaquinol 8 + Glyoxylate | cytosol | - | glcD and glcF and glcE | -
PHYTSpp: Phytase periplasm | 6 H2O + myo Inositol hexakisphosphate => myo Inositol + 6 Phosphate | periplasm | - | appA | -
PPM2: phosphopentomutase 2 deoxyribose | 2 Deoxy D ribose 1 phosphate <=> 2 Deoxy D ribose 5 phosphate | cytosol | 5.4.2.7 | deoB | -
DRPA: deoxyribose phosphate aldolase | 2 Deoxy D ribose 5 phosphate => Acetaldehyde + Glyceraldehyde 3 phosphate | cytosol | 4.1.2.4 | deoC | -
PPPNDO: Phenylpropanoate Dioxygenase | H + Nicotinamide adenine dinucleotide reduced + O2 + Phenylpropanoate => cis 3 3 carboxyethyl 3 5 cyclohexadiene 1 2 diol + NAD+ | cytosol | 1.14.12.19 | hcaE and hcaF and hcaC and hcaD | -
DHPPD: 2 3 dihydroxyphenylpropionate dehydrogenase | cis 3 3 carboxyethyl 3 5 cyclohexadiene 1 2 diol + NAD+ => 3 2 3 Dihydroxyphenyl propanoate + H + Nicotinamide adenine dinucleotide reduced | cytosol | 1.3.1.87 | hcaB | -
R1PK: ribose 1 phosphokinase | ATP + alpha D Ribose 1 phosphate => ADP + H + D Ribose 1 5 bisphosphate | cytosol | - | - | -
R15BPK: ribose 1 5 bisphosphokinase | ATP + D Ribose 1 5 bisphosphate => ADP + 5 Phospho alpha D ribose 1 diphosphate | cytosol | 2.7.4.23 | phnN | -
R5PPpp: ribose 5 phosphate phosphatase | H2O + alpha D Ribose 5 phosphate => Phosphate + D Ribose | periplasm | - | aphA | -
RMI: L rhamnose isomerase | L Rhamnose <=> L Rhamnulose | cytosol | 5.3.1.14 | rhaA | -
RMK: rhamnulokinase | ATP + L Rhamnulose => ADP + H + L Rhamnulose 1 phosphate | cytosol | 2.7.1.5 | rhaB | -
TARTD: L tartrate dehydratase | L tartrate => H2O + Oxaloacetate | cytosol | 4.2.1.32 | ttdA and ttdB | -
TAUDO: Taurine dioxygenase | 2 Oxoglutarate + O2 + Taurine => Aminoacetaldehyde + CO2 + H + Sulfite + Succinate | cytosol | 1.14.11.17 | tauD | -
TREHpp: alpha alpha trehalase periplasm | H2O + Trehalose => 2 D Glucose | periplasm | 3.2.1.28 | treA | -
UACGALPpp: UDP N acetyl D galactosamine pyrophosphohydrolase periplasm | H2O + UDP N acetyl D galactosamine => N Acetyl D galactosamine 1 phosphate + 2 H + UMP | periplasm | 3.6.1.45 | ushA | -
ACGAL1PPpp: N acetyl D galactosamine 1 phosphatase periplasm | N Acetyl D galactosamine 1 phosphate + H2O => N Acetyl D galactosamine + Phosphate | periplasm | 3.1.3.10 | - | -
UACGAMPpp: UDP N acetyl D glucosamine pyrophosphohydrolase periplasm | H2O + UDP N acetyl D glucosamine => N Acetyl D glucosamine 1 phosphate + 2 H + UMP | periplasm | 3.6.1.45 | ushA | -
ACGAM1PPpp: N acetyl D glucosamine 1 phosphatase periplasm | N Acetyl D glucosamine 1 phosphate + H2O => N Acetyl D glucosamine + Phosphate | periplasm | 3.1.3.10 | - | -
UDPGALPpp: UDPgalactose pyrophosphohydrolase | H2O + UDPgalactose => alpha D Galactose 1 phosphate + 2 H + UMP | periplasm | 3.6.1.45 | ushA | -
GAL1PPpp: D galactose 1 phosphatase | alpha D Galactose 1 phosphate + H2O => D Galactose + Phosphate | periplasm | 3.1.3.10 | agp | -
UDPGPpp: UDPglucose pyrophosphohydrolase | H2O + UDPglucose => D Glucose 1 phosphate + 2 H + UMP | periplasm | 3.6.1.45 | ushA | -
UGLCURPpp: UDP D glucuronate pyrophosphohydrolase periplasm | H2O + UDP D glucuronate => D Glucuronate 1 phosphate + 2 H + UMP | periplasm | 3.6.1.45 | ushA | -
GUR1PPpp: Glucuronate 1 phosphate phosphatase periplasm | D Glucuronate 1 phosphate + H2O => D Glucuronate + Phosphate | periplasm | - | - | -
URIH: Uridine hydrolase | H2O + Uridine => D Ribose + Uracil | cytosol | 3.2.2.8 | rihB or rihA or rihC | -
XYLI1: xylose isomerase | D Xylose <=> D Xylulose | cytosol | 5.3.1.5 | xylA | -
XYLK: xylulokinase | ATP + D Xylulose => ADP + H + D Xylulose 5 phosphate | cytosol | 2.7.1.17 | xylB or araB | -
GGGABADr: gamma glutamyl gamma aminobutyric acid dehydrogenase | gamma glutamyl gamma butyraldehyde + H2O + NADP+ <=> gamma glutamyl gamma aminobutyric acid + 2 H + Nicotinamide adenine dinucleotide phosphate reduced | cytosol | 1.2.1.- | puuC | -
GGGABAH: gamma glutamyl gamma aminobutyric acid hydrolase | gamma glutamyl gamma aminobutyric acid + H2O => 4 Aminobutanoate + L Glutamate | cytosol | 3.5.1.94 | puuD | -
GGPTRCS: gamma glutamyl putrescine synthase | ATP + L Glutamate + Putrescine => ADP + gamma glutamyl putrescine + H + Phosphate | cytosol | 6.3.1.11 | puuA | -
GGPTRCO: gamma glutamyl putrescine oxidase | gamma glutamyl putrescine + H2O + O2 => gamma glutamyl gamma butyraldehyde + Hydrogen peroxide + Ammonium | cytosol | - | puuB | -